Ligand: Glutamate (made or released through SLC17A6+GLS)
Organism: Homo sapiens

Receptors in cell-cell communication lists:
GRIA1 (Glutamate receptor 1): listed by CellPhoneDB v5; Signaling by Glutamate; ligand-receptor
GRIA2 (Glutamate receptor 2): listed by CellPhoneDB v5; Signaling by Glutamate; ligand-receptor
GRIA3 (Glutamate receptor 3): listed by CellPhoneDB v5; Signaling by Glutamate; ligand-receptor
GRIA4 (Glutamate receptor 4): listed by CellPhoneDB v5; Signaling by Glutamate; ligand-receptor
GRIK1 (Glutamate receptor ionotropic, kainate 1): listed by CellPhoneDB v5; Signaling by Glutamate; ligand-receptor
GRIK1+GRIK4: listed by CellPhoneDB v5; Signaling by Glutamate; ligand-receptor
GRIK1+GRIK5: listed by CellPhoneDB v5; Signaling by Glutamate; ligand-receptor
GRIK2 (Glutamate receptor ionotropic, kainate 2): listed by CellPhoneDB v5; Signaling by Glutamate; ligand-receptor
GRIK2+GRIK4: listed by CellPhoneDB v5; Signaling by Glutamate; ligand-receptor
GRIK2+GRIK5: listed by CellPhoneDB v5; Signaling by Glutamate; ligand-receptor
GRIK3 (Glutamate receptor ionotropic, kainate 3): listed by CellPhoneDB v5; Signaling by Glutamate; ligand-receptor
GRIK3+GRIK4: listed by CellPhoneDB v5; Signaling by Glutamate; ligand-receptor
GRIK3+GRIK5: listed by CellPhoneDB v5; Signaling by Glutamate; ligand-receptor
GRIN1+GRIN2A: listed by CellPhoneDB v5; Signaling by Glutamate; ligand-receptor
GRIN1+GRIN2B: listed by CellPhoneDB v5; Signaling by Glutamate; ligand-receptor
GRIN1+GRIN2C: listed by CellPhoneDB v5; Signaling by Glutamate; ligand-receptor
GRIN1+GRIN2D: listed by CellPhoneDB v5; Signaling by Glutamate; ligand-receptor
GRM1 (Metabotropic glutamate receptor 1): listed by CellPhoneDB v5; Signaling by Glutamate; ligand-receptor
GRM2 (Metabotropic glutamate receptor 2): listed by CellPhoneDB v5; Signaling by Glutamate; ligand-receptor
GRM3 (Metabotropic glutamate receptor 3): listed by CellPhoneDB v5; Signaling by Glutamate; ligand-receptor
GRM4 (Metabotropic glutamate receptor 4): listed by CellPhoneDB v5; Signaling by Glutamate; ligand-receptor
GRM5 (Metabotropic glutamate receptor 5): listed by CellPhoneDB v5; Signaling by Glutamate; ligand-receptor
GRM6 (Metabotropic glutamate receptor 6): listed by CellPhoneDB v5; Signaling by Glutamate; ligand-receptor
GRM7 (Metabotropic glutamate receptor 7): listed by CellPhoneDB v5; Signaling by Glutamate; ligand-receptor
GRM8 (Metabotropic glutamate receptor 8): listed by CellPhoneDB v5; Signaling by Glutamate; ligand-receptor